GRL-0496
Type: synthetic organic

Targets:
1. CoV 3C-like (main) protease (inhibitor, inhibition; pIC50 7.5; sars-cov; PMID 18796354)
2. CoV 3C-like (main) protease (inhibitor, inhibition; pIC50 7.3; sars-cov-2)